4-hydroxyestrone (cpd41552) in ModelSEED biochemistry

formula C18H22O3, charge 0; SMILES C[C@]12CC[C@@H]3c4ccc(O)c(O)c4CC[C@H]3[C@@H]1CCC2=O; InChIKey XQZVQQZZOVBNLU-QDTBLXIISA-N

Synonyms: 3,4-dihydroxy-estra-1,3,5(10)-trien-17-one; 3,4-dihydroxyestra-1,3,5(10)-trien-17-one; estra-1,3,5(10)-triene-3,4-diol-17-one

ChEBI 87602

Formed in:
- O2 + Estrone + reduced [NADPH--hemoprotein reductase] <=> H2O + H+ + 4-hydroxyestrone + oxidized [NADPH--hemoprotein reductase] (rxn52437)
Consumed in:
- UDPglucuronate + 4-hydroxyestrone <=> UDP + H+ + 4-hydroxyestrone 3-O-(beta-D-glucuronate) (rxn53410)
- UDPglucuronate + 4-hydroxyestrone <=> UDP + H+ + estrone 4-O-(beta-D-glucuronate) (rxn53412)
- S-Adenosyl-L-methionine + 4-hydroxyestrone <=> S-Adenosyl-homocysteine + H+ + 4-methoxyestrone (rxn53421)
- O2 + 4-hydroxyestrone => H+ + (2Z,10Z)-3-hydroxy-5,17-dioxo-4,5-secoestra-2,10-diene-3-oate (rxn53536)